Left side:
- (1S,2S)-OPC-8 [8-[(1S,2S)-3-oxo-2-{(Z)-pent-2-en-1-yl}cyclopentyl]octanoate]: CHEBI:191855; formula C18H29O3, charge -1; SMILES CC/C=C\C[C@@H]1C(=O)CC[C@@H]1CCCCCCCC(=O)[O-]
- ATP [ATP(4−)]: CHEBI:30616; formula C10H12N5O13P3, charge -4; SMILES Nc1ncnc2c1ncn2[C@@H]1O[C@H](COP(=O)([O-])OP(=O)([O-])OP(=O)([O-])[O-])[C@@H](O)[C@H]1O
- CoA [coenzyme A(4−)]: CHEBI:57287; formula C21H32N7O16P3S, charge -4; SMILES CC(C)(COP(=O)([O-])OP(=O)([O-])OC[C@H]1O[C@@H](n2cnc3c(N)ncnc32)[C@H](O)[C@@H]1OP(=O)([O-])[O-])[C@@H](O)C(=O)NCCC(=O)NCCS
Right side:
- OPC8-CoA [OPC8-CoA (4-)]: CHEBI:138396; formula C39H60N7O18P3S, charge -4; SMILES CC/C=C\C[C@@H]1C(=O)CC[C@@H]1CCCCCCCC(=O)SCCNC(=O)CCNC(=O)[C@H](O)C(C)(C)COP(=O)([O-])OP(=O)([O-])OC[C@H]1O[C@@H](n2cnc3c(N)ncnc32)C(O)[C@H]1OP(=O)([O-])[O-]
- AMP [adenosine 5'-monophosphate(2−)]: CHEBI:456215; formula C10H12N5O7P, charge -2; SMILES Nc1ncnc2c1ncn2[C@@H]1O[C@H](COP(=O)([O-])[O-])[C@@H](O)[C@H]1O
- diphosphate [diphosphate(3−)]: CHEBI:33019; formula HO7P2, charge -3; SMILES O=P([O-])([O-])OP(=O)([O-])O
Reaction SMILES (left to right): CC/C=C\C[C@@H]1C(=O)CC[C@@H]1CCCCCCCC(=O)[O-].NC1=NC=NC2=C1N=CN2[C@@H]1O[C@H](COP(=O)([O-])OP(=O)([O-])OP(=O)([O-])[O-])[C@@H](O)[C@H]1O.CC(C)(COP(=O)([O-])OP(=O)([O-])OC[C@H]1O[C@@H](N2C=NC3=C2N=CN=C3N)[C@H](O)[C@@H]1OP(=O)([O-])[O-])[C@@H](O)C(=O)NCCC(=O)NCCS>>[H][C@](O)(C(=O)NCCC(=O)NCCSC(=O)CCCCCCC[C@H]1CCC(=O)[C@H]1C/C=C\CC)C(C)(C)COP(=O)([O-])OP(=O)([O-])OC[C@H]1O[C@@H](N2C=NC3=C2N=CN=C3N)C(O)[C@H]1OP(=O)([O-])[O-].NC1=NC=NC2=C1N=CN2[C@@H]1O[C@H](COP(=O)([O-])[O-])[C@@H](O)[C@H]1O.O=P([O-])([O-])OP(=O)([O-])O
Status: approved, chemically balanced.

Enzymes curated in Swiss-Prot (1 proteins, 1 organisms):
- Arabidopsis thaliana (Mouse-ear cress): 4CLL5, Peroxisomal OPC-8:0-CoA ligase 1 (Q84P21; physiological direction left-to-right; experimental; PMID:16963437, PMID:18267944)

Literature: PMID:18267944, PMID:16963437

These participants make up RHEA:54888: (1S,2S)-OPC-8 + ATP + CoA = OPC8-CoA + AMP + diphosphate
Cross-references: MetaCyc RXN-10695; KEGG R07887
Specific form of: a carboxylate + ATP + CoA = an acyl-CoA + AMP + diphosphate (RHEA:24336)
